Glycan: Dermatan sulfate
KEGG glycan G13022
Also called: Chondroitin sulfate B; (GalNAc)1 (LIdoA)1 (*)2 (S)1

Properties:
- Composition: (GalNAc)1 (LIdoA)1 (*)2 (S)1

Comment:
- Same as: C20908

Cross-references:
- GlyTouCan: G92668ST
